MNXR148470: S-adenosyl-L-methionine:uroporphyrin-III C-methyltransferase

Reaction: 2 S-adenosyl-L-homocysteine + sirohydrochlorin = 2 S-adenosyl-L-methionine + uroporphyrin III
Not balanced or not checked.
Compounds:
- S-adenosyl-L-homocysteine (MNXM1102167; chebi:57856), C14H20N6O5S, charge 0, SMILES NC1=NC=NC2=C1N=CN2[C@@H]1O[C@H](CSCC[C@H]([NH3+])C(=O)[O-])[C@@H](O)[C@H]1O
- sirohydrochlorin (MNXM740871; chebi:58351), C42H38N4O16, charge -8, SMILES C[C@@]1(CC(=O)[O-])/C2=C/C3=C(CC(=O)[O-])C(CCC(=O)[O-])=C(/C=C4\N=C(/C=C5\N/C(=C\C(=N2)[C@H]1CCC(=O)[O-])[C@@](C)(CC(=O)[O-])[C@@H]5CCC(=O)[O-])C(CC(=O)[O-])=C4CCC(=O)[O-])N3
- S-adenosyl-L-methionine (MNXM1363767; chebi:59789), C15H23N6O5S, charge 1, SMILES C[S+](CC[C@H]([NH3+])C(=O)[O-])C[C@H]1O[C@@H](N2C=NC3=C2N=CN=C3N)[C@H](O)[C@@H]1O
- uroporphyrin III (MNXM739177; chebi:15436), C40H38N4O16, charge 0, SMILES O=C(O)CCC1=C2/C=C3\N=C(/C=C4\N/C(=C\C5=N/C(=C\C(=C1CC(=O)O)N2)C(CC(=O)O)=C5CCC(=O)O)C(CCC(=O)O)=C4CC(=O)O)C(CCC(=O)O)=C3CC(=O)O
EC numbers: 2.1.1.107 (uroporphyrinogen-III C-methyltransferase)

The same reaction in each source database:
- KEGG R03950 (S-adenosyl-L-methionine:uroporphyrin-III C-methyltransferase): 2 S-Adenosyl-L-methionine + Uroporphyrin III <=> 2 S-Adenosyl-L-homocysteine + Sirohydrochlorin
